Curated chemical-gene interactions, Comparative Toxicogenomics Database
Organism: Apis mellifera

Interactions in context:
- the compound promotes the reaction [MELT protein binds to MELT protein] (PMID 36535315)

Compound: epigallocatechin gallate (MeSH C045651)
